Type: protein
Organism: Homo sapiens

Targets:
- [this protein] up-regulates M1_polarization (phenotype) (indirect). PMID 22378047
- [this protein] up-regulates IL1B by transcriptional regulation (indirect). PMID 26315890, PMID 21240265
- [this protein] increases the expression of TNF by transcriptional regulation (indirect). PMID 21240265
- [this protein] down-regulates IL10 by transcriptional regulation (indirect). PMID 21240265
- [this protein] represses the expression of IL10 by transcriptional regulation (indirect). PMID 22025054

Regulator: IRF5
Identifier: Q13568
Protein name: Interferon regulatory factor 5